methanogenesis from CO2 (BRENDA pathway; reactions matched in BKMS-react)

- formylmethanofuran dehydrogenase (EC 1.2.7.12): CO2 + methanofuran + reduced ferredoxin = formylmethanofuran + H2O + oxidized ferredoxin
   note: natural substrates, generic, protein
   ids: KEGG R03015; MetaCyc FORMYLMETHANOFURAN-DEHYDROGENASE-RXN; BRENDA BR1152,BS413330,BS438336
- methylenetetrahydromethanopterin dehydrogenase (EC 1.5.98.1): 5,10-methylenetetrahydromethanopterin + oxidized coenzyme F420 + H+ = 5,10-methenyltetrahydromethanopterin + reduced coenzyme F420
   note: natural substrates, generic, protein
   ids: KEGG R04456; MetaCyc 1.5.99.9-RXN; BRENDA BR1328
- 5,10-methylenetetrahydromethanopterin reductase (EC 1.5.98.2): 5-methyltetrahydromethanopterin + oxidized coenzyme F420 = 5,10-methylenetetrahydromethanopterin + reduced coenzyme F420
   note: natural substrates
   ids: KEGG R04464; MetaCyc METHELENE-THMPT-OXI-RXN; SABIO-RK 4147; BRENDA BR29453
- coenzyme F420 hydrogenase (EC 1.12.98.1): H2 + oxidized coenzyme F420 = reduced coenzyme F420
   note: natural substrates, generic, protein
   ids: KEGG R03025; MetaCyc COENZYME-F420-HYDROGENASE-RXN; BRENDA BR37035
- formate dehydrogenase (EC 1.17.1.9) [Saccharomyces cerevisiae S288C FDH1; Escherichia coli K-12 fdoG; Arabidopsis thaliana FDH1]; formate dehydrogenase (coenzyme F420) (EC 1.17.98.3): formate + oxidized coenzyme F420 = CO2 + reduced coenzyme F420
   note: natural substrates
   ids: MetaCyc RXN-15617; SABIO-RK 11358,11359; BRENDA BR51102
- F420H2:quinone oxidoreductase (EC 1.1.98.4): a quinol + oxidized coenzyme F420 = a quinone + reduced coenzyme F420
   note: natural substrates
   ids: BRENDA BR50599
- methenyltetrahydromethanopterin cyclohydrolase (EC 3.5.4.27): 5,10-methenyl-5,6,7,8-tetrahydromethanopterin + H2O = 5-formyl-5,6,7,8-tetrahydromethanopterin
   note: natural substrates
   ids: KEGG R03464; MetaCyc 3.5.4.27-RXN; BRENDA BR26119
- 5,10-methenyltetrahydromethanopterin hydrogenase (EC 1.12.98.2); hydrogenase (acceptor) (EC 1.12.99.6) [Escherichia coli K-12 hyaB, hybC, hyaA, hybO]: H2 + 5,10-methenyltetrahydromethanopterin = H+ + 5,10-methylenetetrahydromethanopterin
   note: natural substrates
   ids: KEGG R04455; MetaCyc H2-METHYLENE-THMPT-DEHYDRO-RXN; BRENDA BR37005
- tetrahydromethanopterin S-methyltransferase (EC 2.1.1.86): 5-methyl-5,6,7,8-tetrahydromethanopterin + CoM + 2 Na+/in = 5,6,7,8-tetrahydromethanopterin + 2-(methylsulfanyl)ethane-1-sulfonate + 2 Na+/out
   note: natural substrates
   ids: MetaCyc 2.1.1.86-RXN; BRENDA BR47637
- tetrahydrosarcinapterin synthase (EC 6.3.2.33): ATP + tetrahydromethanopterin + L-glutamate = ADP + phosphate + 5,6,7,8-tetrahydrosarcinapterin
   note: natural substrates
   ids: MetaCyc RXN-11103; BRENDA BR49212
- 5,6,7,8-tetrahydromethanopterin hydro-lyase (EC 4.2.1.147): 5,6,7,8-tetrahydromethanopterin + formaldehyde = 5,10-methylenetetrahydromethanopterin + H2O
   note: natural substrates
   ids: KEGG R08058; MetaCyc RXN-2882; SABIO-RK 12954; BRENDA BR51000
- menaquinol-acceptor oxidoreductase (EC 1.1.99.B7): a quinol + acceptor = a quinone + reduced acceptor
   note: natural substrates, generic
   ids: BRENDA BR50600
- formylmethanofuran-tetrahydromethanopterin N-formyltransferase (EC 2.3.1.101): formylmethanofuran + 5,6,7,8-tetrahydromethanopterin = methanofuran + 5-formyl-5,6,7,8-tetrahydromethanopterin
   note: natural substrates
   ids: KEGG R03390; MetaCyc 2.3.1.101-RXN; BRENDA BR43965
- dihydromethanopterin reductase [NAD(P)+] (EC 1.5.1.47): 5,6,7,8-tetrahydromethanopterin + NADP+ = 7,8-dihydromethanopterin + NADPH + H+
   note: natural substrates
   ids: KEGG R03388; MetaCyc RXN-10029; BRENDA BR50394
Gene names in square brackets are Swiss-Prot proteins with that EC number.